Automatic matches of the figure's words to Homo sapiens gene names (unchecked): MTOR, EIF4E, EIF4B, EIF3A, ELF3

Caption: Regulation of proteins translation in Jurkat cells. Schema shows signaling pathway regulating cap-dependent translation in non-irradiated (left) and irradiated (right) cells. In non-irradiated Jurkat cells, the Akt signaling pathway is constitutively activated. Active Akt, indicated by two phosphorylation sites, phosphorylates and activates the kinase mTOR which in turn upregulates the ribosomal translation through phosphorylation of S6K. In addition, phosphorylation of 4EBP1 prevents the protein from binding to the initiation factor eIF4E and allows eIF4E to recruit eIF4G, eIF4A and the eIF3 complex containing the eIF3A subunit to the cap structure at the 5’ end of the mRNA. Thus assembled, the complex is able to initiate protein translation. eIF4B supports eIF4A thereby positively regulating protein translation. IR had no effect on Akt activity. Therefore, Akt and mTOR as well as S6K remain phosphorylated and activated 24 h after irradiation. In contrast, 4EBP1 is dephosphorylated in response to IR, probably due to an enhanced phosphatase activity. Hypophosphorylated 4EBP1 associates with eIF4E and prevents the recruitment of eIF4G to the cap structure. Furthermore, eIF4G, eIF3A, and eIF4B are cleaved downstream of caspase activation (indicated by the white line). As a consequence, the pre-initiation complex is disassembled and cap-dependent translation averted. In addition to eIF4G, eIF4A and the eIF3A complex associate with DAP5 in non-irradiated Jurkat cells suggesting a cap-independent protein translation through an alternative initiation site. In response to IR, DAP5 is cleaved in a caspase-dependent manner. The cleavage coincides with a disassembly of the DAP5-dependent initiation complex, probably resulting in reduced DAP5-dependent translation.
Paper: Regulation of protein translation initiation in response to ionizing radiation. Donatella Trivigno, et al. Radiat Oncol. 2013;8:35-35. PMC3577660, F8
Pathway figure: Regulation of proteins translation in Jurkat cells
